MNXR114871: Heme oxygenase 1 (ferredoxin utilizing)

Reaction: Fe(2+) + 6 an oxidized ferredoxin [iron-sulfur] cluster + biliverdin IXalpha + CO + 3 H2O = 6 a reduced ferredoxin [iron-sulfur] cluster + 8 H(+) + heme b + 3 O2
Mass and charge balanced.
Compounds:
- Fe(2+) (MNXM1370983; chebi:29033), Fe, charge 2, SMILES [Fe+2]
- an oxidized ferredoxin [iron-sulfur] cluster (MNXM178; metacycM:Oxidized-ferredoxins), Fe2S2*8, charge 2, SMILES [*][*][Fe+3]1([*][*])[S-2][Fe+3]([*][*])([*][*])[S-2]1
- biliverdin IXalpha (MNXM416; chebi:57991), C33H32N4O6, charge -2, SMILES C=CC1=C(C)/C(=C/C2=N/C(=C\C3=C(CCC(=O)[O-])C(C)=C(/C=C4\NC(=O)C(C)=C4C=C)N3)C(CCC(=O)[O-])=C2C)NC1=O
- CO (MNXM726637; chebi:17245), CO, charge 0, SMILES [C-]#[O+]
- H2O (WATER; mnx:WATER), H2O, charge 0, SMILES [H]O[H]
- a reduced ferredoxin [iron-sulfur] cluster (MNXM169; metacycM:Reduced-ferredoxins), Fe2S2*8, charge 1, SMILES [*][*][Fe+2]1([*][*])[S-2][Fe+3]([*][*])([*][*])[S-2]1
- H(+) (MNXM1; mnx:PROTON), H, charge 1, SMILES [H+]
- heme b (MNXM249; chebi:60344), C34H30FeN4O4, charge -2, SMILES C=CC1=C(C)C2=CC3=C(C=C)C(C)=C4C=C5C(C)=C(CCC(=O)[O-])C6=[N+]5[Fe-2]5(N7C(=CC1=[N+]25)C(C)=C(CCC(=O)[O-])C7=C6)N43
- O2 (MNXM735438; chebi:15379), O2, charge 0, SMILES O=O
EC numbers: 1.14.15.20 (heme oxygenase (biliverdin-producing, ferredoxin))

The same reaction in each source database:
- BiGG HOXGfx (Heme oxygenase 1 (ferredoxin utilizing)): Fe2+ mitochondria + 3 H2O H2O + 6 Oxidized ferredoxin + Carbon monoxide + Biliverdin cytosol = 8 H+ + 3 O2 O2 + Protoheme C34H30FeN4O4 + 6 Reduced ferredoxin
- KEGG R11579 (protoheme,reduced ferredoxin:oxygen oxidoreductase (alpha-methene-oxidizing, hydroxylating)): Heme + 6 Reduced ferredoxin + 3 Oxygen + 6 H+ <=> Biliverdin + Fe2+ + CO + 6 Oxidized ferredoxin + 3 H2O
- MetaCyc RXN-17523: protoheme + 3 dioxygen + 6 a reduced ferredoxin [iron-sulfur] cluster + 8 H+ => (Z,Z)-biliverdin-IX alpha + Fe2+ + carbon monoxide + 6 an oxidized ferredoxin [iron-sulfur] cluster + 3 H2O
